AT5G09370, Bifunctional inhibitor/lipid-transfer protein/seed storage 2S albumin superfamily protein (Arabidopsis thaliana)
============================================================

Lipid-related gene in the LIPID MAPS Proteome Database (LMP009914). Gene ID 830796. UniProt Q9FY78, Q8LD67.

Synonyms: T5E8.170; T5E8_170
GO function: lipid binding (IEA)
GO process: lipid transport (IEA)
Domains: Bifunctional inhibitor/plant lipid transfer protein/seed storage helical domain; Plant lipid transfer protein/Par allergen